# 5-dehydro-2-deoxyphosphogluconate aldolase
EC 4.1.2.29
Class: Lyases > Carbon-carbon lyases > Aldehyde-lyases
Systematic name: 5-dehydro-2-deoxy-D-gluconate-6-phosphate malonate-semialdehyde-lyase (glycerone-phosphate-forming)
Also called: phospho-5-keto-2-deoxygluconate aldolase; 5-dehydro-2-deoxy-D-gluconate-6-phosphate malonate-semialdehyde-lyase

Reaction
  5-dehydro-2-deoxy-D-gluconate 6-phosphate = glycerone phosphate + malonate semialdehyde

Reactions in KEGG
  2-Deoxy-5-keto-D-gluconic acid 6-phosphate <=> 3-Oxopropanoate + Glycerone phosphate (R05378)

Substrates
  5-dehydro-2-deoxy-D-gluconate 6-phosphate

Products
  glycerone phosphate; malonate semialdehyde

Pathways
  Inositol phosphate metabolism (map00562)
  Metabolic pathways (map01100)
  Microbial metabolism in diverse environments (map01120)

Orthologs
  6-phospho-5-dehydro-2-deoxy-D-gluconate aldolase (iolJ, K03339)

History
  EC 4.1.2.29 created 1976

References
  Anderson WA and Magasanik B. The pathway of myo-inositol degradation in Aerobacter aerogenes. Conversion of 2-deoxy-5-keto-D-gluconic acid to glycolytic intermediates. J Biol Chem 246:5662-75 (1971) PMID:4328832
